GMP biosynthesis in Neisseria meningitidis serogroup B (strain ATCC BAA-335 / MC58)

Class: Purine metabolism

Sub-pathway: GMP from XMP (L-Gln route)
Step 1 of 1: GMP synthase [glutamine-hydrolyzing], gene guaA (NMB1920), UniProt Q9JXR2, EC 6.3.5.2
  XMP + L-glutamine + ATP + H2O = GMP + L-glutamate + AMP + diphosphate + 2 H(+) [RHEA:11680]
